Organism: Homo sapiens

Complexes listed under this subunit:
1. [this subunit] x2 [PDB; PDB:8a50]
2. [this subunit], BRME1 [PDB; PDB:8a51]

Subunit: HSF2BP